Organism: Homo sapiens

Regulation collected from pathway and interaction resources:
Binding partners, no direction known: HSPA9 [BioGRID, HINT; PMID 22162012, 33961781]

Intercellular roles and location: intracellular

Target: DNLZ
Identifier: Q5SXM8
Protein name: DNL-type zinc finger protein